Molecular Immune-Inflammatory Connections between Dietary Fats and Atherosclerotic Cardiovascular Disease: Which Translation into Clinics?
Molecular Immune-Inflammatory Connections between Dietary Fats and Atherosclerotic Cardiovascular Disease: Which Translation into Clinics?. Elisa Mattavelli, et al. Nutrients. 2021 Nov;13(11):3768. PMC8625932, F1

The routes for the absorption and the principal immune-inflammatory engagements of dietary lipids in intestinal villi, in the lacteals, MLN up to the liver. MLN = mesenteric lymph node; LDs: lipid droplets; SFAs: saturated fats; MUFA: mono-unsaturated fats; PUFA: poly-unsaturated fats; SCFAs: short chain fatty acids; MFA = medium chain fatty acids; LPS: lipopolysaccharide; ER: endoplasmic reticulum; LDs = lipid droplets; CM: chylomicrons; VLDL = very low density lipoproteins; HDL = high density lipoproteins; DC = dendritic cells; KCs = Kuppfer cells. Upward red arrows indicate activation of a cell or a pathway; downward green arrows indicate inhibition or regulation of a cell or a pathway. Both upward red and downward green arrows for SCFAs and MFAs carried by albumin in the liver indicate contrasting evidence depending on the type of dietary fat.

Candidate Homo sapiens genes, from OCR of the figure and alias matching: MLN
